iEcolC_1368: Glycolysis/Gluconeogenesis
Organism: Escherichia coli ATCC 8739
22 reactions and 33 genes.

- D-Glycerate 2-phosphate <-> H2O + Phosphoenolpyruvate in the cytosol. Enolase (EC 4.2.1.11), encoded by EcolC_0933.
- ADP + H+ + Phosphoenolpyruvate -> ATP + Pyruvate in the cytosol. Pyruvate kinase (EC 2.7.1.40), encoded by EcolC_1778 or EcolC_1955.
- CoA + NAD+ + Pyruvate -> Acetyl-CoA + CO2 + NADH in the cytosol. Pyruvate dehydrogenase (EC 1.8.1.4, 1.2.1.51, 1.2.4.1, 2.3.1.12), encoded by EcolC_3545 and EcolC_3544 and EcolC_3543.
- ATP + H2O + Pyruvate -> AMP + 2 H+ + Phosphoenolpyruvate + Phosphate in the cytosol. Phosphoenolpyruvate synthase (EC 2.7.9.2), encoded by EcolC_1929.
- D-Glucose 1-phosphate + H2O -> D-Glucose + Phosphate in the periplasm. Glucose-1-phosphatase (EC 3.1.3.10), encoded by EcolC_2593.
- D-Glycerate 2-phosphate <-> 3-Phospho-D-glycerate in the cytosol. Phosphoglycerate mutase (EC 5.4.2.1, 5.4.2.11, 5.4.2.12), encoded by EcolC_0096 or EcolC_3661 or EcolC_2907.
- 3-Phospho-D-glycerate + ATP <-> 3-Phospho-D-glyceroyl phosphate + ADP in the cytosol. Phosphoglycerate kinase (EC 2.7.2.3), encoded by EcolC_0784.
- Glyceraldehyde 3-phosphate + NAD+ + Phosphate <-> 3-Phospho-D-glyceroyl phosphate + H+ + NADH in the cytosol. Glyceraldehyde-3-phosphate dehydrogenase (EC 1.2.1.12, 1.2.1.59), encoded by EcolC_1853.
- D-Fructose 6-phosphate <-> Dihydroxyacetone + Glyceraldehyde 3-phosphate in the cytosol. Fructose 6-phosphate aldolase (EC 4.1.2), encoded by EcolC_2819 or EcolC_4069.
- D-Fructose 1,6-bisphosphate <-> Dihydroxyacetone phosphate + Glyceraldehyde 3-phosphate in the cytosol. Fructose-bisphosphate aldolase (EC 4.1.2.13), encoded by EcolC_1550 or EcolC_1859 or EcolC_0785.
- Dihydroxyacetone phosphate <-> Glyceraldehyde 3-phosphate in the cytosol. Triose-phosphate isomerase (EC 5.3.1.1), encoded by EcolC_4099.
- D-Fructose 1,6-bisphosphate + H2O -> D-Fructose 6-phosphate + Phosphate in the cytosol. Fructose-bisphosphatase (EC 3.1.3.11), encoded by EcolC_4093 or EcolC_3779 or EcolC_0780.
- ATP + D-Fructose 6-phosphate -> ADP + D-Fructose 1,6-bisphosphate + H+ in the cytosol. Phosphofructokinase (EC 2.7.1.11), encoded by EcolC_4102 or EcolC_1909.
- D-Glucose 6-phosphate <-> D-Fructose 6-phosphate in the cytosol. Glucose-6-phosphate isomerase (EC 5.3.1.9), encoded by EcolC_4005.
- D-Glucose 6-phosphate + H2O -> D-Glucose + Phosphate in the cytosol. Glucose-6-phosphate phosphatase (EC 3.1.3.9, 3.1.3.58), encoded by EcolC_2822.
- ATP + D-Glucose -> ADP + D-Glucose 6-phosphate + H+ in the cytosol. Hexokinase (D-glucose:ATP) (EC 2.7.1.1, 2.7.1.2), encoded by EcolC_1281.
- Glycogen -> Branching glycogen in the cytosol. 1,4-alpha-glucan branching enzyme (glycogen -> bglycogen) (EC 2.4.1.18), encoded by EcolC_0280.
- Branching glycogen + Phosphate -> D-Glucose 1-phosphate in the cytosol. Glycogen phosphorylase (EC 2.4.1.1), encoded by EcolC_0296 or EcolC_0284.
- ATP + D-Glucose 1-phosphate + H+ -> ADPglucose + Diphosphate in the cytosol. Glucose-1-phosphate adenylyltransferase (EC 2.7.7.27), encoded by EcolC_0282.
- ADPglucose -> ADP + Glycogen + H+ in the cytosol. Glycogen synthase (ADPGlc) (EC 2.4.1.21), encoded by EcolC_0283.
- Glycogen + Phosphate -> D-Glucose 1-phosphate in the cytosol. Glycogen phosphorylase, encoded by EcolC_0284 or EcolC_0296.
- Branching glycogen -> Glycogen in the cytosol. Glycogen debranching enzyme (bglycogen -> glycogen) (EC 2.4.1.18), encoded by EcolC_0281.